A compound

Properties:
Formula: C7H8O3
Exact mass: 140.0473
Mol weight: 140.14

The compound described above: Ethyl maltol
KEGG compound C20362

Cross-references:
CAS: 4940-11-8
PubChem: 163312100
ChEBI: 169105
